MAP2 (SGD:S000000187)
Organism: Saccharomyces cerevisiae S288C
Type: Gene Ontology causal activity model

Annotated activities:
- MAP2 has metalloaminopeptidase activity [genetic interaction: PMID 8618900]
- MAP2 acts in protein maturation [mutant phenotype: PMID 11811952]
Other statements:
- MAP2 (located in cytoplasm) [high throughput direct assay: PMID 14562095]
- MAP2 (located in nucleus) [high throughput direct assay: PMID 14562095]